3'-Keto-3'-deoxy-AMP <=> 3'-Amino-3'-deoxy-AMP
KEGG reaction R05670

Equation:
3'-Keto-3'-deoxy-AMP <=> 3'-Amino-3'-deoxy-AMP

Compounds:
* 3'-Keto-3'-deoxy-AMP (C07025, C10H12N5O7P)
* 3'-Amino-3'-deoxy-AMP (C07026, C10H15N6O6P)

Substrate-product pairs:
* 3'-Keto-3'-deoxy-AMP / 3'-Amino-3'-deoxy-AMP (RC00781)

Pathways:
* Biosynthesis of various antibiotics (map00998)
* Metabolic pathways (map01100)
* Biosynthesis of secondary metabolites (map01110)

Modules:
* Puromycin biosynthesis, ATP => puromycin (M00889)

Enzymes:
* (EC 2.-.-.-)

Orthologs:
* puromycin biosynthesis protein Pur4 (pur4, K12630)

Comment:
* Pur4, the presumptive aminotransferase, pyridoxal phosphate/ L-
* glutamate-dependent enzyme
* Ref.1. The Journal of Biological chemistry; vol.271, No.3, Jan 19,
* pp.1579-1590, 1996
